# Protein diaphanous homolog 1 (gene DIAPH1, UniProt O60610, HMDBP08344, locus 5q31); also called DRF1, Diaphanous-related formin-1

Organism: Homo sapiens
Location: Cell membrane; Cytoplasm; cytoskeleton; Cell projection; ruffle membrane
General function: Involved in actin binding
Specific function: Acts in a Rho-dependent manner to recruit PFY1 to the membrane. Required for the assembly of F-actin structures, such as actin cables and stress fibers. Nucleates actin filaments. Binds to the barbed end of the actin filament and slows down actin polymerization and depolymerization. Required for cytokinesis, and transcriptional activation of the serum response factor. DFR proteins couple Rho and Src tyrosine kinase during signaling and the regulation of actin dynamics. Functions as a scaffold protein for MAPRE1 and APC to stabilize microtubules and promote cell migration. Has neurite outgrowth promoting activity. In hear cells, it may play a role in the regulation of actin polymerization in hair cells
Domains: Drf_FH3 (PF06367), Drf_GBD (PF06371), FH2 (PF02181), Drf_DAD (PF06345), Drf_FH1 (PF06346)

## Associated metabolites
Guanosine triphosphate

## Gene Ontology
Function: rho gtpase binding; binding; ras gtpase binding; small gtpase binding; gtpase binding; enzyme binding; actin binding; cytoskeletal protein binding; protein binding
Process: cellular process; cellular component organization at cellular level; organelle organization; actin cytoskeleton organization; cytoskeleton organization; cellular component organization; cellular component organization or biogenesis

## References
PMID 14702039, PMID 15489334, PMID 19608861, PMID 18669648, PMID 19690332, PMID 19413330, PMID 15372022, PMID 17370265, PMID 7737110, PMID 9360932, PMID 16887337